Reaction: NAD+ + 3-Oxoadipate <-> NADH + H+ + 2-Maleylacetate (SABIO-RK)
Pathways: Benzoate degradation; Chlorocyclohexane and chlorobenzene degradation; Metabolic pathways; Microbial metabolism in diverse environments
KEGG Reaction: R02988